KRT15: innate immunity interactions
Curated in InnateDB. Organism: Homo sapiens.

AES interacts with KRT15 (physical association). two hybrid, PMID 25416956
ATP5O interacts with KRT15 (physical association). two hybrid, PMID 25416956
KRT15 interacts with USP2 (physical association). pull down, T cell, embryonic kidney cell line, PMID 16189514; affinity chromatography technology, PMID 16189514
RCOR3 interacts with KRT15 (physical association). pull down, T cell, embryonic kidney cell line, PMID 16189514; affinity chromatography technology, PMID 16189514